# Felodipine (JP19/USP/INN)
KEGG drug D00319
Also called: Plendil (TN)

Properties
* Formula: C18H19Cl2NO4
* Exact mass: 383.0691
* Mol weight: 384.25

Efficacy
* Antihypertensive, Vasodilator, Calcium channel blocker

Diseases
* Hypertension

Targets
* CACNA1-L

Pathways of the targets
* Calcium signaling pathway (hsa04020)
* Cardiac muscle contraction (hsa04260)
* Adrenergic signaling in cardiomyocytes (hsa04261)
* Vascular smooth muscle contraction (hsa04270)

Metabolism
* Enzyme: CYP3A4

Class
* Cardiovascular agent
* DG01575  Calcium channel blocker
* DG01496  Calcium channel L type blocker
* DG03231  Antihypertensive
* DG01928  Dihydropyridine calcium channel blocker
* Metabolizing enzyme substrate
* DG01633  CYP3A/CYP3A4 substrate
* DG02913  CYP3A4 substrate

Products
* FELODIPINE (A-S Medication Solutions), FELODIPINE (Aurobindo Pharma Limited), FELODIPINE (Bryant Ranch Prepack), FELODIPINE (Bryant Ranch Prepack), FELODIPINE (Bryant Ranch Prepack), FELODIPINE (Bryant Ranch Prepack), FELODIPINE (Bryant Ranch Prepack), FELODIPINE (Bryant Ranch Prepack), FELODIPINE (Bryant Ranch Prepack), FELODIPINE (Bryant Ranch Prepack), FELODIPINE (Bryant Ranch Prepack), FELODIPINE (Bryant Ranch Prepack), FELODIPINE (Bryant Ranch Prepack), FELODIPINE (Carlsbad Technology), FELODIPINE (Glenmark Pharmaceuticals), FELODIPINE (Golden State Medical Supply), FELODIPINE (Heritage Pharmaceuticals Inc. d/b/a Avet Pharmaceuticals), FELODIPINE (Method Pharmacueticals), FELODIPINE (Par Pharmaceutical), FELODIPINE (Proficient Rx LP), FELODIPINE (Rising Health), FELODIPINE (Sun Pharmaceutical Industries), FELODIPINE (Torrent Pharmaceuticals Limited), FELODIPINE (Wockhardt USA LLC.), FELODIPINE (A-S Medication Solutions), FELODIPINE (Yiling Pharmaceutical)

Classification
* Anatomical Therapeutic Chemical (ATC) classification > C CARDIOVASCULAR SYSTEM > C08 CALCIUM CHANNEL BLOCKERS > C08C SELECTIVE CALCIUM CHANNEL BLOCKERS WITH MAINLY VASCULAR EFFECTS > C08CA Dihydropyridine derivatives > C08CA02 Felodipine
* USP drug classification > Cardiovascular Agents > Calcium Channel Blocking Agents, Dihydropyridines > Felodipine
* Therapeutic category of drugs in Japan > 2  Agents affecting individual organs > 21  Cardiovascular agents > 214  Antihypertensives > 2149  Others
* Drug groups > Cardiovascular agent > DG01575  Calcium channel blocker > DG01496  Calcium channel L type blocker
* Drug groups > Cardiovascular agent > DG03231  Antihypertensive > DG01928  Dihydropyridine calcium channel blocker
* Drug groups > Metabolizing enzyme substrate > DG01633  CYP3A/CYP3A4 substrate > DG02913  CYP3A4 substrate
* Drug classes > Cardiovascular agent > DG01928  Dihydropyridine calcium channel blocker
* Drug classes > Cardiovascular agent > DG03231  Antihypertensive
* Target-based classification of drugs > Ion channels > Voltage-gated ion channels > Calcium channels > CACNA1-L
* Drugs listed in the Japanese Pharmacopoeia > Chemicals
* Drug metabolizing enzymes and transporters [br08309.html] > Drug metabolizing enzymes

Comment
* Dihydropyridine derivative
* Therapeutic category: 2149
* ATC code: C08CA02
* Product: D00319<JP/US>

Cross-references
* CAS: 72509-76-3
* PubChem: 7847385
* ChEBI: 585948
* LigandBox: D00319
* J-GLOBAL: J11.263A
